LIPH, lipase, member H (Homo sapiens)
=====================================

Lipid-related gene in the LIPID MAPS Proteome Database (LMP001838). Gene ID 200879. UniProt Q8WWY8.

Synonyms: AH; ARWH2; HYPT7; LAH2; LPDLR; PLA1B; mPA-PLA1
Alternate names: lipase member H; lipase H; mPA-PLA1 alpha; phospholipase A1 member B; LPD lipase-related protein; membrane-bound phosphatidic acid-selective phospholipase A1; membrane-associated phosphatidic acid-selective phospholipase A1-alpha
Map Location: 3q27
EC Number: 3.1.1.-
Summary: This gene encodes a membrane-bound member of the mammalian triglyceride lipase family. It catalyzes the production of 2-acyl lysophosphatidic acid (LPA), which is a lipid mediator with diverse biological properties that include platelet aggregation, smooth muscle contraction, and stimulation of cell proliferation and motility. [provided by RefSeq, Jul 2008]
Disease: Hypotrichosis 7 (HYPT7) [MIM
Disease: Woolly hair autosomal recessive 2 (ARWH2) [MIM
Enzyme Regulation: Inhibited by sodium vanadate.
Function: Hydrolyzes specifically phosphatidic acid (PA) to produce 2-acyl lysophosphatidic acid (LPA; a potent bioactive lipid mediator) and fatty acid. Does not hydrolyze other phospholipids, like phosphatidylserine (PS), phosphatidylcholine (PC) and phosphatidylethanolamine (PE) or triacylglycerol (TG).
Similarity: Belongs to the AB hydrolase superfamily. Lipase family.
Subcellular Location: Secreted. Membrane; Peripheral membrane protein.
Tissue Specificity: Present in intestine (at protein level). Expressed in colon, prostate, kidney, pancreas, ovary, testis, intestine, lung and pancreas. Expressed at lower level in brain, spleen and heart. In hair, it is prominently expressed in hair follicles, including the stem cell-rich bulge region. {ECO
GO function: heparin binding (IDA); phospholipase activity (IDA)
GO process: lipid catabolic process (IDA)
GO component: extracellular space (IDA); plasma membrane (IDA)
Domains: Alpha/Beta hydrolase fold; Lipase, N-terminal; Lipoprotein_lipase_LIPH; Triacylglycerol lipase family